NR0B2
Organism: Homo sapiens
Protein name: Nuclear receptor subfamily 0 group B member 2

Receptors in cell-cell communication lists:
- FGFRL1 (Fibroblast growth factor receptor-like 1): listed by Cellinker (via LIANA), LIANA consensus